NFKBID (NFKB inhibitor delta)
Homo sapiens, CollecTRI2

Regulator class: candidate transcription cofactor
Content: signed links from curated resources and from text mining of abstracts (ExTRI2); counts in brackets are statements of an increase or a decrease

Activated targets (12):
- CCL3 (C-C motif chemokine ligand 3): ExTRI2; PMID 25694610
- CSF2 (colony stimulating factor 2): ExTRI2; PMID 25694610
- FOXP3 (forkhead box P3): ExTRI2; PMID 28652399
- IFNG (interferon gamma): ExTRI2; PMID 17641034
- IL10 (interleukin 10): ExTRI2 (6 up, 0 down); PMID 26749055, 36618344, 25694610
- IL1B (interleukin 1 beta): ExTRI2 (2 up, 0 down); PMID 36618344, 30120665
- IL2 (interleukin 2): ExTRI2 (4 up, 0 down); PMID 17641034, 25694610
- IRF4 (interferon regulatory factor 4): ExTRI2; PMID 26749055, 30597621
- MUC5AC (mucin 5AC, oligomeric mucus/gel-forming): ExTRI2 (4 up, 0 down); PMID 27878831
- NOS2 (nitric oxide synthase 2): ExTRI2; PMID 36618344
- PRDM1 (PR/SET domain 1): ExTRI2; PMID 26749055, 30597621
- TNFRSF13B (TNF receptor superfamily member 13B): ExTRI2 (2 up, 0 down); PMID 30597621

Repressed targets (8):
- CCND2 (cyclin D2): ExTRI2; PMID 37174629
- EIF2AK3 (eukaryotic translation initiation factor 2 alpha kinase 3): ExTRI2; PMID 37174629
- IL12B (interleukin 12B): ExTRI2; PMID 16413922
- IL6 (interleukin 6): ExTRI2 (2 up, 12 down); PMID 32577554, 15749903, 26442662, 16413922, 22135163, 26974699, 36618344, 29312959 and 1 more
- NFKB2 (nuclear factor kappa B subunit 2): ExTRI2; PMID 7898917
- RELB (RELB proto-oncogene, NF-kB subunit): ExTRI2; PMID 7898917
- TLR4 (toll like receptor 4): ExTRI2 (0 up, 2 down); PMID 22135163
- TNF (tumor necrosis factor): ExTRI2 (1 up, 1 down); PMID 26442662, 30120665, 15749903

Targets with no sign in the literature, given a positive sign by the database's default rules (1):
- PAX5 (paired box 5): ExTRI2; PMID 30597621
